Ortholog: tryptophan synthase beta chain
KEGG ortholog K06001
Symbol: trpB
EC: 4.2.1.20

## Reactions catalysed
  L-Serine + Indole <=> L-Tryptophan + H2O (R00674)
  Indoleglycerol phosphate <=> Indole + D-Glyceraldehyde 3-phosphate (R02340)
  L-Serine + Indoleglycerol phosphate <=> L-Tryptophan + D-Glyceraldehyde 3-phosphate + H2O (R02722)

## Pathways
  Glycine, serine and threonine metabolism (map00260)
  Phenylalanine, tyrosine and tryptophan biosynthesis (map00400)
  Metabolic pathways (map01100)
  Biosynthesis of secondary metabolites (map01110)
  Biosynthesis of amino acids (map01230)

## Modules
  Tryptophan biosynthesis, chorismate => tryptophan (M00023)

## Functional classification
  Enzymes > 4. Lyases > 4.2  Carbon-oxygen lyases > 4.2.1  Hydro-lyases > 4.2.1.20  tryptophan synthase

## Genes in model organisms
  Arabidopsis thaliana (thale cress): TSBtype2
  Oryza sativa japonica (Japanese rice): 4341584

## Cross-references
  COG: COG1350
  GO: 0004834
